Organism: Caenorhabditis elegans

Components:
1. akt-1 (Serine/threonine-protein kinase akt-1, UniProt Q17941)
2. sgk-1 (Serine/threonine-protein kinase sgk-1, UniProt Q2PJ68)
3. akt-2 (Serine/threonine-protein kinase akt-2, UniProt Q9XTG7)

EC: 2.7.11.1
Evidence: physical interaction evidence used in manual assertion (ECO:0000353); intact:EBI-2429448
References: PMID 15068796

Complex: Atk-1/Akt-2/Sgk-1 protein kinase complex
Complex Portal accession: CPX-1129
Also called: Akt/Pkb kinase complex

Serine/threonine protein kinase complex. Component of the daf-2 insulin receptor-like signalling cascade that controls daf-16-mediated gene expression. The forkhead transcription factor daf-16 regulates the expression of genes involved in metabolism, development, dauer formation, longevity and the response to stress. The complex functions downstream of pkd-1 in the signalling cascade to antagonize daf-16 by phosphorylation. The complex is activated by pdk-1 phosphorylation. The activated complex then controls the intracellular localisation and activation of daf-16.

Gene Ontology: regulation of gene expression (GO:0010468); protein serine/threonine kinase activity (GO:0004674); protein kinase complex (GO:1902911)